Organism: Alkaliphilus metalliredigens (strain QYMF)

Sub-pathway: D-glyceraldehyde 3-phosphate and acetaldehyde from 2-deoxy-alpha-D-ribose 1-phosphate
Step 1 of 2: Phosphopentomutase, gene deoB (Amet_2524), UniProt A6TR59, EC 5.4.2.7
  2-deoxy-alpha-D-ribose 1-phosphate = 2-deoxy-D-ribose 5-phosphate [RHEA:27658]
  alpha-D-ribose 1-phosphate = D-ribose 5-phosphate [RHEA:18793]
  Cofactors: Mn(2+)
  Location: Cytoplasm
  Evidence for the pathway: by sequence model

Pathway: 2-deoxy-D-ribose 1-phosphate degradation (carbohydrate degradation) in Alkaliphilus metalliredigens (strain QYMF).
